MNXR121631: RXN-2441.c

Reaction: (3S)-3-hydroxyadipyl-CoA + 5 H(+) = 5-oxo-furan-2-acetyl-CoA + H2O
Mass and charge balanced.

The same reaction in each source database:
- MetaCyc RXN-2441: H+ + (3S)-hydroxyadipyl-CoA <=> 3,6-lactone of 3-hydroxyadinyl-CoA + H2O
- ModelSEED rxn23790 (RXN-2441.c): H+ + (3S)-3-Hydroxyadipyl-CoA = H2O + 3,6-lactone of 3-hydroxyadinyl-CoA
